Candidate Homo sapiens genes, from OCR of the figure and alias matching: TGFB1, TGFB2, TGFB3, NFKB1, SEMA6A, DECR1, PRKAR1A, PRKAR1B, PRKAR2A, PRKAR2B, PRKACA, PRKACB, PRKACG, TNF, PRKAA1, PRKAA2, PRKAB1, PRKAB2, PRKAG1, PRKAG2, PRKAG3, GCG, GLP1R, ZGLP1, SLC9A3, COL6A1, COL6A2, COL6A3, COL6A5, COL6A6, COL7A1, COL8A1, COL8A2, COL9A1, COL9A2, COL9A3, COL10A1, COL11A1, COL11A2, COL12A1, COL13A1, COL14A1, COL15A1, COL16A1, COL17A1, COL18A1, COL19A1, COL20A1, COL21A1, COL22A1, COL23A1, COL24A1, COL25A1, COL26A1, COL27A1, COL28A1, COL1A1, COL1A2, COL4A1, COL4A2, COL4A3, COL4A4, COL4A5, COL4A6, COL5A1, COL5A2, COL5A3, RN7SL263P, NOS3, ENO4

Caption: Potential protective mechanisms of GLP-1 RAs in Alport syndrome. Adapted from “Explaining Alport syndrome – lessons from the adult nephrology clinic” [66]. This figure summarises the key potential renoprotective effects of GLP-1 receptor agonists (GLP-1 RAs) in the context of Alport syndrome. Kidney-focused pathological sequelae in Alport syndrome include disruption of the collagen IV network which compromises the structural integrity of the glomerular basement membrane (GBM), subsequent albuminuria/proteinuria, hematuria, podocytopathy, progressive glomerular inflammation and sclerosis, tubulointerstitial inflammation, oxidative stress, and fibrosis. GLP-1 RAs inhibit oxidative stress by reducing NADPH oxidase activity through PKA activation and cAMP production, resulting in lower reactive oxygen species (ROS) levels in glomeruli and tubules [48]. GLP-1 RAs activate the Nrf2 signaling pathway to promote antioxidant defenses [67]. GLP-1 RAs inhibit fibrotic responses by suppressing the TGF-β pathway, reducing fibronectin and collagen deposition in the kidneys [68]. Podocyte protection is achieved through inhibition of TNF-α, NF-κB, and AMPK pathway activation, preserving glomerular filtration barrier integrity and reducing albuminuria [69]. Additionally, GLP-1 RAs promote diuresis and natriuresis by inhibiting the Na + /H + exchanger (NHE3) in proximal tubules, leading to enhanced sodium excretion and reduced fluid retention [57]. Red blood cell (RBC); glomerular basement membrane (GBM). Image created using BioRender
Paper: GLP-1 receptor agonists—another promising therapy for Alport syndrome?. Jan Boeckhaus, et al. J Rare Dis (Berlin). 2025 Mar 1;4(1). PMC11870915, F1
Pathway figure: Protective mechanisms of GLP-1 RAs in Alport syndrome
